Specific Inhibition of the Redox Activity of Ape1/Ref-1 by E3330 Blocks Tnf-Α-Induced Activation of Il-8 Production in Liver Cancer Cell Lines
Specific Inhibition of the Redox Activity of Ape1/Ref-1 by E3330 Blocks Tnf-Α-Induced Activation of Il-8 Production in Liver Cancer Cell Lines. Laura Cesaratto, et al. PLoS One. 2013;8(8):e70909. PMC3744539, F5

APE1 redox inhibitor E3330 prevents inflammatory cytokines production (IL-8 and IL-6) triggered by FAs accumulation and TNF-α stimulation in hepatic cancer cell lines. In this pathway, mitochondrial impairment and resulting oxidative stress condition may cause the functional activation of NF-κB transcription factor through APE1 regulatory redox function leading to IL-8 and IL-6 gene expression.

Possible Homo sapiens genes, matched automatically to the figure's text: TNFRSF1A, APEX1, TNF, CXCL8
